# IscR regulon

Organism: Caulobacter segnis ATCC 21756
Source: RegPrecise 3
Regulator type: Transcription factor
Regulation mode: activator (repressor)
Size: 8 genes in 1 operons
Method: comparative genomics reconstruction; positions are relative to the first gene's start codon

Regulated operons:
- iscR-iscS-sufB-sufC-sufD-sufS-sufT-sufA. Site: ATACTTGACCGCCGCGCTTGGTCTT at -127 (score 8.4). Genes: iscR (Cseg_2153): Iron-sulfur cluster regulator IscR; iscS (Cseg_2152): Cysteine desulfurase (EC 2.8.1.7), IscS subfamily; sufB (Cseg_2151): Iron-sulfur cluster assembly protein SufB; sufC (Cseg_2150): Iron-sulfur cluster assembly ATPase protein SufC; sufD (Cseg_2149): Iron-sulfur cluster assembly protein SufD; sufS (Cseg_2148): Cysteine desulfurase (EC 2.8.1.7), SufS subfamily; sufT (Cseg_2147): Iron sulfur cluster assembly protein SufT; sufA (Cseg_2146): Iron binding protein SufA for iron-sulfur cluster assembly.

Biological process: Iron-sulfur cluster biogenesis
Effector: Iron-sulfur cluster redox state
Regulator family: Rrf2
Regulator locus tag: Cseg_2153
Regulog: IscR - Caulobacterales
